LINC00877 (Homo sapiens): relations recorded in Comparative Toxicogenomics Database

LINC00877 is affected by acrylamide [PMID 32763439]; triclosan [PMID 30510588].